Automatic matches of the figure's words to Homo sapiens gene names (unchecked): EGFL6, GSK3B, CTNNB1, AXIN1, APC, MTOR, LEF1
Automatic matches of the figure's words to Mus musculus gene names (unchecked): Egfl6, Gsk3b, Ctnnb1, Axin1, Apc, Mtor, Lef1

Caption: EGFL6 promotes tumor development by activating Wnt/β-catenin and Akt/ERK signaling pathways. Wnt/β- catenin and PI3K/Akt signaling pathways are closely related to the occurrence and development of tumors. RGD domain on EGFL6 activates PI3K/Akt signaling pathway by combination with integrin β1. EGFL6 can also activate Wnt/β- catenin pathway by reducing β-catenin and its downstream target TCF.
Paper: The emerging role of EGFL6 in angiogenesis and tumor progression. Jing Kang, et al. Int J Med Sci. 2020;17(10):1320-1326. PMC7330666, F3
Pathway figure: EGFL6 promotes tumor development by activating Wnt/Beta-catenin and Akt/ERK signaling pathways
